EC 7.2.1.3: ascorbate ferrireductase (transmembrane)

Other names: cytochrome b561
Class: Translocases (EC 7.-.-.-) > Catalysing the translocation of inorganic cations (EC 7.2.-.-) > Linked to oxidoreductase reactions (EC 7.2.1.-)
Reaction catalysed:
- Fe(3+)(out) + L-ascorbate(in) = monodehydro-L-ascorbate radical(in) + Fe(2+)(out) + H(+)
Rhea reactions: Fe(3+)(out) + L-ascorbate(in) = monodehydro-L-ascorbate radical(in) + Fe(2+)(out) + H(+) (RHEA:30403)
Comments:
- A diheme cytochrome that transfers electrons across a single membrane, such as the outer membrane of the enterocyte, or the tonoplast membrane of the plant cell vacuole.
- Acts on hexacyanoferrate(III) and other ferric chelates.
- Formerly EC 1.16.5.1.
Cofactors recorded on its proteins: heme b (26)

Swiss-Prot proteins (26 in 10 organisms):
- Arabidopsis thaliana (Mouse-ear cress): CYB561A (Q8L856), CYB561B (Q9SWS1), CYB561C (Q67ZF6), CYB561D (Q9C540)
- Bos taurus (Bovine): CYB561D2 (Q5E965), CYB561 (P10897), CYB561A3 (A5D9A7)
- Danio rerio (Zebrafish) (Brachydanio rerio): cyb561a3a (A3KPR5), cybrd1 (Q503V1)
- Homo sapiens (Human): CYB561D1 (Q8N8Q1), CYB561D2 (O14569), CYB561 (P49447), CYB561A3 (Q8NBI2), CYBRD1 (Q53TN4)
- Mus musculus (Mouse): Cyb561d1 (A2AE42), Cyb561d2 (Q9WUE3), Cyb561 (Q60720), Cyb561a3 (Q6P1H1), Cybrd1 (Q925G2)
- Pongo abelii (Sumatran orangutan) (Pongo pygmaeus abelii): CYBRD1 (Q5RAJ4)
- Rattus norvegicus (Rat): Cyb561d2 (Q641Y1), Cyb561a3 (Q5U2W7), Cybrd1 (Q5RKJ2)
- Schistosoma japonicum (Blood fluke): Q5D8X4
- Xenopus laevis (African clawed frog): cybrd1 (Q6DDR3)
- Xenopus tropicalis (Western clawed frog) (Silurana tropicalis): cybrd1 (Q5CZL8)
